Pathway figure: ATM Regulates Insulin-Like Growth Factor 1-Secretory Clusterin (IGF-1-sCLU) Expression that Protects Cells against Senescence
Paper: ATM Regulates Insulin-Like Growth Factor 1-Secretory Clusterin (IGF-1-sCLU) Expression that Protects Cells against Senescence. Xiuquan Luo, et al. PLoS One. 2014;9(6):e99983. PMC4061041, F6
Possible Homo sapiens genes, matched automatically to the figure's text: ATM, IGF1, IGF1R, EGR1

Caption: AAI and AG1024 are small molecule chemical inhibitors that inhibit ATM and ATR, and IGF-1 tyrosine kinase receptor (IGF-1R), respectively.
